18alpha-glycyrrhetinic acid
Homo sapiens, Comparative Toxicogenomics Database, MeSH C119129

18alpha-glycyrrhetinic acid results in decreased activity of protein:
- HSD11B1, HSD11B2 (PMID 24135201)

18alpha-glycyrrhetinic acid affects the activity of protein:
- AKR1C3 (PMID 11165023)

Interactions in context:
- 18alpha-glycyrrhetinic acid inhibits the reaction [ABCB1 protein results in increased transport of Digoxin] (PMID 24380838)
- 18alpha-glycyrrhetinic acid inhibits the reaction [[PDGFB protein binds to PDGFB protein] which results in decreased expression of BAX protein] (PMID 31325423)
- 18alpha-glycyrrhetinic acid inhibits the reaction [[PDGFB protein binds to PDGFB protein] which results in increased expression of BCL2 protein] (PMID 31325423)
- 18alpha-glycyrrhetinic acid inhibits the reaction [[PDGFB protein binds to PDGFB protein] which results in decreased expression of CDKN1B protein] (PMID 31325423)
- 18alpha-glycyrrhetinic acid inhibits the reaction [Cadmium Chloride results in increased expression of ERN1 protein] (PMID 29444456)
- 18alpha-glycyrrhetinic acid inhibits the reaction [Cadmium Chloride results in increased expression of MAP3K5 protein] (PMID 29444456)
- 18alpha-glycyrrhetinic acid inhibits the reaction [TNF protein results in increased activity of MMP9 protein] (PMID 24613819)
- 18alpha-glycyrrhetinic acid inhibits the reaction [TNF protein results in increased expression of MMP9 mRNA] (PMID 24613819)
- 18alpha-glycyrrhetinic acid inhibits the reaction [TNF protein results in decreased expression of NFKB1 protein] (PMID 24613819)
- 18alpha-glycyrrhetinic acid inhibits the reaction [TNF protein results in increased phosphorylation of and results in increased degradation of NFKBIA protein] (PMID 24613819)
- 18alpha-glycyrrhetinic acid inhibits the reaction [[PDGFB protein binds to PDGFB protein] which results in increased expression of RHOA mRNA] (PMID 31325423)
- 18alpha-glycyrrhetinic acid inhibits the reaction [[PDGFB protein binds to PDGFB protein] which results in increased expression of RHOA protein] (PMID 31325423)
- 18alpha-glycyrrhetinic acid inhibits the reaction [[PDGFB protein binds to PDGFB protein] which results in increased expression of ROCK1 mRNA] (PMID 31325423)
- 18alpha-glycyrrhetinic acid inhibits the reaction [[PDGFB protein binds to PDGFB protein] which results in increased expression of ROCK1 protein] (PMID 31325423)
- 18alpha-glycyrrhetinic acid inhibits the reaction [[PDGFB protein binds to PDGFB protein] which results in increased expression of ROCK2 mRNA] (PMID 31325423)
- 18alpha-glycyrrhetinic acid inhibits the reaction [[PDGFB protein binds to PDGFB protein] which results in increased expression of ROCK2 protein] (PMID 31325423)
- 18alpha-glycyrrhetinic acid inhibits the reaction [[PDGFB protein binds to PDGFB protein] which results in increased phosphorylation of PPP1R12A protein] (PMID 31325423)
- 18alpha-glycyrrhetinic acid inhibits the reaction [TNF protein results in decreased expression of RELA protein] (PMID 24613819)
- 18alpha-glycyrrhetinic acid inhibits the reaction [TNF protein results in increased expression of and results in increased secretion of VEGFA protein] (PMID 24613819)
- 18alpha-glycyrrhetinic acid inhibits the reaction [TNF protein results in increased expression of VEGFA mRNA] (PMID 24613819)
- 18alpha-glycyrrhetinic acid inhibits the reaction [Cadmium Chloride results in increased expression of XBP1 protein alternative form] (PMID 29444456)

Effects on cell and tissue processes:
- 18alpha-glycyrrhetinic acid inhibits the reaction [[PDGFB protein co-treated with PDGFB protein] results in increased cell population proliferation], in Pulmonary Artery, Myocytes, Smooth Muscle (PMID 31325423)
- 18alpha-glycyrrhetinic acid results in decreased cell population proliferation, in Prostate, Cell Line, Tumor (PMID 24613819)
- 18alpha-glycyrrhetinic acid inhibits the reaction [[[PDGFB protein binds to PDGFB protein] which affects mitotic cell cycle] which results in increased G0 to G1 transition], in Pulmonary Artery, Myocytes, Smooth Muscle (PMID 31325423)
- 18alpha-glycyrrhetinic acid inhibits the reaction [[[PDGFB protein binds to PDGFB protein] which affects mitotic cell cycle] which results in decreased G2/M transition of mitotic cell cycle], in Pulmonary Artery, Myocytes, Smooth Muscle (PMID 31325423)
- 18alpha-glycyrrhetinic acid inhibits the reaction [Cadmium Chloride results in increased gap junction-mediated intercellular transport], in Kidney Tubules, Proximal, Cell Line (PMID 29444456)
- 18alpha-glycyrrhetinic acid results in decreased gap junction-mediated intercellular transport, in Kidney Tubules, Proximal, Cell Line (PMID 29444456)
- 18alpha-glycyrrhetinic acid inhibits the reaction [[[PDGFB protein binds to PDGFB protein] which affects mitotic cell cycle] which results in increased mitotic S phase], in Pulmonary Artery, Myocytes, Smooth Muscle (PMID 31325423)
- 18alpha-glycyrrhetinic acid inhibits the reaction [Cadmium Chloride results in increased negative regulation of protein kinase B signaling], in Kidney Tubules, Proximal, Cell Line (PMID 29444456)
- 18alpha-glycyrrhetinic acid inhibits the reaction [Cadmium Chloride results in increased positive regulation of apoptotic process], in Kidney Tubules, Proximal, Cell Line (PMID 29444456)
- 18alpha-glycyrrhetinic acid results in increased positive regulation of protein kinase B signaling, in Kidney Tubules, Proximal, Cell Line (PMID 29444456)
